Spermidine biosynthesis in Caldicellulosiruptor saccharolyticus (strain ATCC 43494 / DSM 8903 / Tp8T 6331)

Class: Amine and polyamine biosynthesis

Sub-pathway: spermidine from putrescine
Step 1 of 1: Polyamine aminopropyltransferase, gene speE (Csac_1879), UniProt A4XKM9, EC 2.5.1.16
  S-adenosyl 3-(methylsulfanyl)propylamine + putrescine = S-methyl-5'-thioadenosine + spermidine + H(+) [RHEA:12721]
  Location: Cytoplasm
  Function: Catalyzes the irreversible transfer of a propylamine group from the amino donor S-adenosylmethioninamine (decarboxy-AdoMet) to putrescine (1,4-diaminobutane) to yield spermidine.
  Evidence for the pathway: by sequence model
